An enzyme class
Reactions measured:
- NAD+ + 2 H2O + 2 Cob(II)alamin <-> NADH + H+ + 2 Aquacob(III)alamin
- NADH + H+ + Cytochrome c <-> NAD+ + Reduced cytochrome c

EC 1.16.1.3, aquacobalamin reductase (SABIO-RK enzyme)
Other names: cob(II)alamin:NAD+ oxidoreductase; aquocobalamin reductase; vitamin B12a reductase; NADH-linked aquacobalamin reductase; B12a reductase; NADH2:cob(III)alamin oxidoreductase
Class: Oxidoreductases > Oxidizing metal ions > With NAD(+) or NADP(+) as acceptor